MNXR202960: reaction in the MetaNetX namespace

Reaction: UDP + (4Z,15Z)-bilirubin IXalpha C8-beta-D-glucuronoside = UDP-alpha-D-glucuronate + (4Z,15Z)-bilirubin IXalpha
Mass and charge balanced.
Compounds:
- UDP (MNXM1102128; chebi:58223), C9H11N2O12P2, charge -3, SMILES O=C1C=CN([C@@H]2O[C@H](COP(=O)([O-])OP(=O)([O-])[O-])[C@@H](O)[C@H]2O)C(=O)N1
- (4Z,15Z)-bilirubin IXalpha C8-beta-D-glucuronoside (MNXM1410625; chebi:229704), C39H42N4O12, charge -2, SMILES C=CC1=C(C)/C(=C/C2=C(C)C(CCC(=O)[O-])=C(CC3=C(CCC(=O)O[C@@H]4O[C@H](C(=O)[O-])[C@@H](O)[C@H](O)[C@H]4O)C(C)=C(/C=C4\NC(=O)C(C)=C4C=C)N3)N2)NC1=O
- UDP-alpha-D-glucuronate (MNXM1104890; chebi:58052), C15H19N2O18P2, charge -3, SMILES O=C1C=CN([C@@H]2O[C@H](COP(=O)([O-])OP(=O)([O-])O[C@H]3O[C@H](C(=O)[O-])[C@@H](O)[C@H](O)[C@H]3O)[C@@H](O)[C@H]2O)C(=O)N1
- (4Z,15Z)-bilirubin IXalpha (MNXM1371811; chebi:57977), C33H34N4O6, charge -2, SMILES C=CC1=C(C)/C(=C/C2=C(C)C(CCC(=O)[O-])=C(CC3=C(CCC(=O)[O-])C(C)=C(/C=C4\NC(=O)C(C)=C4C=C)N3)N2)NC1=O

The same reaction in each source database:
- Rhea 79067: (4Z,15Z)-bilirubin IXalpha + UDP-alpha-D-glucuronate = (4Z,15Z)-bilirubin IXalpha C8-beta-D-glucuronoside + UDP
